Kinetic measurements of one enzymatic reaction
Zea mays: cytokinin dehydrogenase (EC 1.5.99.12), CKX1 (Q9T0N8). Source: Catalytic reaction of cytokinin dehydrogenase: preference fro quinones as electron acceptors (PMID 14965342).
  - forward direction; rate law Ternary Complex Mechanism; recombinant; pH 6.5, 37 °C; kcat 0.4 s^-1, concentration(unknown compound) 4.5e-09 to 7.3e-07 M, concentration(N-Methyl-isopentenyladenine) 0.00015 M

Reaction: H2O + O2 + N-Methyl-isopentenyladenine <-> H2O + 3-Methylbut-2-enal + 6-Methylaminopurine (SABIO-RK)